Therapeutic mechanism of polyphenols for ASD
Polyphenols: Natural Food-Grade Biomolecules for the Treatment of Nervous System Diseases from a Multi-Target Perspective. Xinchen Wu, et al. Pharmaceuticals (Basel). 2024 Jun;17(6). PMC11206395, F1

The therapeutic mechanism of polyphenols for ASD. ASD is caused by decreased levels of SIRT-1. Decreased SIRT-1 expression may increase NF-κB-mediated neuroinflammation and mitochondrial bursting. PGC-1α is a major regulator of mitochondrial bursting, ultimately elevating the levels of ROS, leading to oxidative stress and neuroinflammation, resulting in the development of ASD. Baicalin stimulates SIRT1/PGC-1α, decreasing mitochondrial bursting and the levels of ROS. Resveratrol activates AMPK and SIRT-1, which decreases the levels of ROS and neuroinflammation. Hesperidin inhibits oxidative stress and neuroinflammation via the NF-κB pathway

Candidate Homo sapiens genes, from OCR of the figure and alias matching: PRKAA1, PRKAA2, PRKAB1, PRKAB2, PRKAG1, PRKAG2, PRKAG3, PPARGC1A, ESRRA, NRF1, NFE2L1, SIRT1, NOS1, NOS2, NOS3, IL6, TNF, NFKB1
